diacylglyceryl-N,N,N-trimethylhomoserine (18:1(9Z)/18:2(9Z,12Z)) (cpd30269) in ModelSEED biochemistry

Formed in:
- 2 NADH + O2 + 2 H+ + diacylglyceryl-N,N,N-trimethylhomoserine (18:1(9Z)/18:1(9Z)) <=> 2 H2O + 2 NAD + diacylglyceryl-N,N,N-trimethylhomoserine (18:1(9Z)/18:2(9Z,12Z)) (rxn34940)
Consumed in:
- 2 NADH + O2 + 2 H+ + diacylglyceryl-N,N,N-trimethylhomoserine (18:1(9Z)/18:2(9Z,12Z)) <=> 2 H2O + 2 NAD + diacylglyceryl-N,N,N-trimethylhomoserine (18:1(9Z)/18:3(5Z,9Z,12Z)) (rxn34934)
- 2 NADH + O2 + 2 H+ + diacylglyceryl-N,N,N-trimethylhomoserine (18:1(9Z)/18:2(9Z,12Z)) <=> 2 H2O + 2 NAD + diacylglyceryl-N,N,N-trimethylhomoserine (18:2(9Z,12Z)/18:2(9Z,12Z)) (rxn34945)